Pathway: pyruvate fermentation to lactate
Organism: Chionodraco rastrospinosus (Ocellated icefish)

Class: Fermentation

Sub-pathway: (S)-lactate from pyruvate
Step 1 of 1: L-lactate dehydrogenase A chain, gene ldha, UniProt P69081, EC 1.1.1.27
  (S)-lactate + NAD(+) <=> pyruvate + NADH + H(+) [RHEA:23444]
  Location: Cytoplasm
  Function: Interconverts simultaneously and stereospecifically pyruvate and lactate with concomitant interconversion of NADH and NAD(+).
  Evidence for the pathway: by similarity
